Nucleolar GTP-binding protein 2 (gene GNL2, UniProt Q13823, HMDBP08491, locus 1p34.3); also called Autoantigen NGP-1

Organism: Homo sapiens
Location: Nucleus; nucleolus
General function: Involved in GTP binding
Specific function: GTPase that associates with pre-60S ribosomal subunits in the nucleolus and is required for their nuclear export and maturation
Domains: MMR_HSR1 (PF01926), NGP1NT (PF08153)

Associated metabolites
Guanosine triphosphate

Gene Ontology
Component: cell part; intracellular
Function: gtp binding; guanyl ribonucleotide binding; guanyl nucleotide binding; purine nucleotide binding; nucleotide binding; binding

References
PMID 15489334, PMID 17081983, PMID 12429849, PMID 8822211